Pathway figure: Scheme of xylonate production using metabolic engineered G
Paper: Engineering of glycerol utilization in Gluconobacter oxydans 621H for biocatalyst preparation in a low-cost way. Jinxin Yan, et al. Microb Cell Fact. 2018;17:158. PMC6174558, F6

Caption: Scheme of xylonate production using metabolic engineered G. oxydans 621H. The pathway marked with blue color indicated the glycerol utilization pathway used for biomass production. The pathways marked with yellow color were deleted to increase the glycerol channeled into central metabolism. The pathway marked with pink color indicated the xylonate production from xylose using the membrane-bound glucose dehydrogenase. The pathways marked with green color indicated remaining membrane-bound dehydrogenases could be used in other oxidative biotransformation processes. bo3, cytochrome bo3 ubiquinol oxidase, bd, cytochrome bd ubiquinol oxidase. Membrane-bound dehydrogenases transfer electrons to ubiquinone to form the reduced cofactor ubiquinol (QH2), which is oxidized by bo3 and bd to generate an electron gradient for energy production. 1, alcohol dehydrogenase (GOX1067 and GOX1068); 2, aldehyde dehydrogenase (GOX0585, GOX0586 and GOX0587); 3, polyol dehydrogenase (GOX0854 and GOX0855); 4/5, uncharacterized PQQ-depending dehydrogenase; 6, inositol dehydrogenase (GOX1857); 7, d-lactate dehydrogenase (GOX1253); 8, glucose dehydrogenase (GOX0265); 9, gluconate dehydrogenase (GOX1230, GOX1231 and GOX1232); 10, sorbitol dehydrogenase (GOX2094, GOX2095, GOX2096 and GOX2097). DHA dihydroxyacetone, G3P glycerol-3-phosphate, DHAP dihydroxyacetone phosphate, GAP glyceraldehyde-3-phosphate, GlpF glycerol uptake facilitator protein, GlpK glycerol kinase, GlpD glycerol-3-phosphate dehydrogenase, EMP Embden–Meyerhof–Parnas pathway
